Phosphatidylinositol (cpd11715) in ModelSEED biochemistry

formula C11H16O13PR2, charge -1, mass 389.0; SMILES *C(=O)OC[C@@H](COP(=O)([O-])O[C@@H]1[C@H](O)[C@H](O)[C@@H](O)[C@H](O)[C@H]1O)OC(*)=O

Synonyms: (3-Phosphatidyl)-1-D-inositol; 1,2-Diacyl-sn-glycero-3-phosphoinositol; 1-Phosphatidyl-1D-myo-inositol; 1-Phosphatidyl-D-myo-inositol; 1-Phosphatidyl-myo-inositol; 1-phosphatidyl-myo-inositol; Phosphatidyl-1D-myo-inositol

KEGG C00626, C01194; MetaCyc 1-PHOSPHATIDYL-MYO-INOSITOL; BiGG ptd1ino_SC

Formed in:
- Acyl-CoA + 1-Acylglycerophosphoinositol <=> CoA + Phosphatidylinositol (rxn15902, EC 2.3.1.-)
- L-Inositol + cdpdag_BS <=> CMP + Phosphatidylinositol (rxn30184)
- H2O + CTP + Glycerol-3-phosphate + L-Inositol + 2 C <=> 2 CoA + PPi + CMP + Phosphatidylinositol (rxn33928, EC 2.3.1.15, 2.3.1.51)
- L-Inositol + CDP-diacylglycerol <=> CMP + H+ + Phosphatidylinositol (rxn39311)
- H2O + 1-Phosphatidyl-1D-myo-inositol 3-phosphate <=> Phosphate + Phosphatidylinositol (rxn39393)
Consumed in:
- GDP-mannose + Phosphatidylinositol <=> GDP + H+ + 1-phosphatidyl-myo-inositol 2-mannose (rxn17608, EC 2.4.1.57)
- UDP-N-acetylglucosamine + Phosphatidylinositol <=> UDP + G00143 (rxn31282, EC 2.4.1.198)
- UDP-N-acetylglucosamine + Phosphatidylinositol <=> UDP + (GlcNAc)1(Ino-P)1 (rxn31479)
- H2O + Phosphatidylinositol <=> ADP + Inositol 1-phosphate + 1,2-Diacyl-sn-glycerol (rxn31671, EC 3.1.4.3)
- ATP + 0.01 Phosphatidylinositol <=> ADP + H+ + 0.01 phosphatidyl-1D-myo-4-inositol, yeast specific (rxn39087)
- UDP-N-acetylglucosamine + Phosphatidylinositol <=> UDP + H+ + N-Acetyl-D-glucosaminylphosphatidylinositol (rxn39349)
- H2O + Phosphatidylinositol <=> H+ + Inositol 1-phosphate + 1,2-Diacyl-sn-glycerol (rxn39389)
- H2O + Phosphatidylinositol <=> Carboxylic acid + 1-Acylglycerophosphoinositol (rxn39390)
- ATP + Phosphatidylinositol <=> ADP + H+ + Phosphatidylinositol 4-phosphate (rxn39391)
- ATP + Phosphatidylinositol <=> ADP + H+ + 1-Phosphatidyl-1D-myo-inositol 3-phosphate (rxn39392)
- Phosphatidylinositol <=> D-myo-Inositol 1,2-cyclic phosphate + 1,2-Diacyl-sn-glycerol (rxn39394)